Organism: Homo sapiens
Source: CollecTRI2
Regulator class: other regulator or complex
Content: signed links from curated resources and from text mining of abstracts (ExTRI2); counts in brackets are statements of an increase or a decrease

Activated targets (4):
- CCNE1 (cyclin E1): GOA; PMID 15195135
- MYC (MYC proto-oncogene, bHLH transcription factor): GOA; PMID 15195135
- CCNA2 (cyclin A2): GOA; PMID 15195135
- FABP5 (fatty acid binding protein 5): GOA; PMID 15922867

Regulator: EPCAM (epithelial cell adhesion molecule)
